Curated chemical-gene interactions, Comparative Toxicogenomics Database
Organism: Homo sapiens

Interactions in context:
- the compound inhibits the reaction [SLC22A2 protein results in increased uptake of 4-(4-dimethylaminostyryl)-1-methylpyridinium] (PMID 21599003)

Compound: Propantheline (MeSH D011413)
